Olfr315 (MGI:MGI:3030149)
GO-CAM causal activity model. Organism: Mus musculus.

Annotated activities:
- Or2t45 acts causally upstream of or within G protein-coupled receptor signaling pathway [sequence alignment: PMID 14611657]
- Or2t45 acts causally upstream of or within sensory perception of smell [sequence alignment: PMID 14611657]
- Or2t45 has olfactory receptor activity [sequence alignment: PMID 14611657]
Other statements:
- Or2t45 (located in membrane) [sequence alignment: PMID 14611657]